# igf binding
Organism: Homo sapiens
Source: HGNC, functional category of intercellular communication
Parent category: ligand regulator

Members (6):
- IGFBP1, IGFBP2, IGFBP3, IGFBP4, IGFBP5, IGFBP6